# The Thiol-activated Cholesterol-dependent Cytolysin (CDC) Family (TC 1.C.12)

Transporter Classification Database family. Class 1: Channels/Pores; subclass 1.C: Pore-Forming Toxins (Proteins and Peptides). Superfamily: MACPF Superfamily.

Cholesterol-binding 'sulfhydryl-activated' toxins bind to cholesterol containing animal cell membranes and can be reversibly inactivated by oxidation. The prototype of the family, perfringolysin O (PFO), can lyse cholesterol-containing membranes of eukaryotic host cells. Cholesterol is the receptor for toxin binding, and following binding, the proteolytically processed subunits oligomerize to form the integral membrane, pore-forming, ring-shaped structure. Structural data for perfringolysin O are available, and a model for its membrane-associated form has been proposed. The oligomeric state of Pneumolysin involves 30-50 monomers complexed with lipid (Boney et al., 2001). Christie et al. 2018 presented an overview of the known features of the structures and functions of the CDCs, including the structure of the secreted monomers, the process of interaction with target membranes, and the transition from bound monomers to complete pores.

One CDC family member, Listeriolysin O (1.C.12.1.7), is produced by the intracellular parasite, Listeria monocytogenes. This pore-forming toxin contains a Pro-Glu-Ser-Thr (PEST) sequence that is essential for virulence and intracellular compartmentalization to the cytosol. Without the PEST sequence, the host cell is killed. Listerolysin O is probably targeted for degradation due to the presence of the PEST sequence. Thus, the PEST sequence converts the toxic cytolysin into a nontoxic derivative that allows intracelluar growth (Decatur and Portnoy, 2000). Listeriolysin O mediates lysis of L. monoctogenes-containing phagosomes and also facilitates cell-to-cell spreading (Dancz et al., 2002). Thus, it is bifunctional, but both functions probably depend on its pore-forming activity.

Pore-forming toxins of the CDC family allow delivery of macromolecules of up to 100 kDa to the host cell cytoplasm in a fully folded native conformation (Gonzalez et al., 2008). The large pores formed may contain up to 50 subunits. The animal cell receptors of many bacterial toxins have been tabulated by Gonzelez et al. (Gonzelez et al. 2008). Streptolysin O-permeabilized cells can be resealed by the action of Ca2+-calmodulin plus microtubules. CDC family toxins may thus serve to deliver proteins to the host cell cytoplasm, and they can be useful for artificial delivery of macromolecules to animal cells in general (Walev et al., 2001). Sphingomyelin augments the activity of pore-forming toxin, Cytolysin A (ClyA), and the pore formation induces lipid exchange between the bilayer leaflets. Further, high efficiency and rapid kinetics of membrane fusion by dengue virus has been demonstrated (Sannigrahi et al. 2022).

At the level of the primary structure, cholesterol dependent cytolysins (CDCs) display a high degree of sequence similarity ranging from 40% to 80%. This is mainly reflected in the conserved core of about 471 amino acids shared by all CDCs, which essentially corresponds to the sequence of pneumolysin, the shortest member of the family (Gonzalez et al., 2008). CDCs with longer sequences usually display variations in the N terminus, the functions of which are unknown for many members. Furthermore, all CDCs contain a highly conserved undecapeptide, which is thought to be critical for cholesterol-mediated membrane recognition. CDCs indeed all share a strict cholesterol dependency for oligomerization, which gave them their name. Most CDCs seem to use choletserol directly as a receptor. Intermedilysin (ILY) from Streptococcus intermedius, however, was shown to have a proteinaceous receptor, i.e., the GPI-anchored protein CD59 (Gonzalez et al., 2008). Interestingly, ILY shows a lower degree of conservation in the conserved undecapeptide important for cholesterol binding. As for all CDCs, pore formation by ILY requires the presence of choletserol for the membrane insertion step.

As noted above, the water-soluble monomeric cytolysin, perfringolysin O (PFO), secreted by Clostridium perfringens, oligomerizes and forms large pores upon encountering cholestrol-containing membranes. These pores, composed of 40-80 monomers, are large enough (15-30 nm diameter) to allow passage of macromolecules. Cysteine-scanning mutagenesis and multiple independent fluorescence techniques have suggested that each PFO monomer containing four domains, one of which is primarily involved in pore formation and has two amphipathic β-hairpins that span the membrane. In the soluble monomer, these transmembrane segments are folded into six α-helices (Shatursky et al., 1999; Billington et al., 2000). The insertion of two transmembrane hairpins per toxin monomer and a major change in secondary structure (vertical collapse) define a novel paradigm for the mechanism of membrane insertion by a cytolytic toxin (Czajkowsky et al., 2004).

The structural basis of Pneumolysin (1.C.12.1.5) has been presented (Tilley et al., 2005). As for other members of the CDC family, it is released from the bacterial cell as a monomer and assembles into large oligomeric rings in the target cell plasma membrane. Using cryoelectron microscopy and image processing, Tilley et al. have determined the structures of membrane-surface bound (prepore) and inserted-pore oligomer forms, providing a direct observation of the conformational transition into the pore form of a cholesterol-dependent cytolysin. In the pore structure, the domains of the monomer separate and double over into an arch, forming a wall sealing the bilayer around the pore. This transformation is accomplished by substantial refolding of two of the four protein domains along with deformation of the membrane. Extension of protein density into the bilayer supports earlier predictions that the protein inserts β-hairpins into the membrane. With an oligomer size of up to 44 subunits in the pore, this assembly creates a transmembrane channel 260 Å in diameter lined by 176 β-strands.

Despite their designation as 'thiol-activated' cytolysins, thiol activation does not appear to be a physiologically important property of these toxins. These proteins have therefore been renamed 'cholesterol-dependent cytolysins' (CDC). A detailed analysis of membrane interactive structures at the tip of perfringolysin O (PFO) domain 4 reveals that a threonine-leucine pair mediates CDC recognition of and binding to membrane cholesterol. This motif is conserved in all known CDCs, and conservative changes in its sequence or order are not well tolerated. Thus, the Thr-Leu pair mediates CDC-cholesterol recognition and binding (Farrand et al., 2010).

CDCs form large β-barrel pore complexes that are assembled from 35 to 40 soluble CDC monomers. Pore formation is dependent on the presence of membrane cholesterol, which functions as the receptor for most CDCs. Cholesterol binding initiates significant secondary and tertiary structural changes in the monomers, which lead to the assembly of a large membrane embedded β-barrel pore complex. The molecular mechanism of assembly of the CDC membrane pore complex has been reviewed (Hotze and Tweten, 2011).

As noted above, membrane-bound oligomers assemble into a prepore oligomeric form, following which the prepore assembly collapses towards the membrane surface, with concomitant release and insertion of the membrane spanning subunits (Reboul et al. 2014). During this rearrangement it is proposed that Domain 2, a region comprising three β-strands that links the pore forming region (Domains 1 and 3) and the Ig domain, must undergo a significant conformational change. Simple rigid body rotations may account for the observed collapse of the prepore towards the membrane surface. Domains 1, 2 and 4 are able to undergo significant rotational movements with respect to each other (Reboul et al. 2014).

Some pathogens produce pore-forming toxins (PFTs) that disrupt the plasma membrane (PM) integrity by forming transmembrane pores. High PFT concentrations cause massive damage leading to cell death and facilitating infection. Sub-lytic PFT doses activate repair mechanisms to restore PM integrity, support cell survival, and limit disease. Shedding of extracellular vesicles (EVs) is one mechanism to eliminate PFT pores and restore PM integrity. Alves et al. 2022 showed that cholesterol-dependent cytolysins (CDCs) are at least partially eliminated through EV release, and proteins important for PM repair are included in EVs shed by cells during repair. To identify new PM repair proteins, Alves et al. 2022 collected EVs released by cells challenged with sub-lytic doses of two different bacterial CDCs, listeriolysin O and pneumolysin, and they determined the EV proteomic repertoire by LC-MS/MS. Intoxicated cells release similar EVs irrespectively of the CDC used. They release more and larger EVs than non-intoxicated cells. A cluster of 70 proteins, including calcium-binding proteins, molecular chaperones, cytoskeletal scaffold proteins and membrane trafficking proteins, was detected, enriched in EVs collected from intoxicated cells. While some of these proteins have well-characterized roles in repair, the involvement of others is not knkown. Copine-1 and Copine-3 proteins, abundantly detected in EVs released by intoxicated cells, are required for efficient repair of CDC-induced PM damage. New proteins potentially involved in PM repair are described, and they give new insights into common mechanisms and machinery engaged by cells in response to PM damage (Alves et al. 2022).

The generalized transport reaction catalyzed by CDC family members is:

small and large molecules (in) → small and large molecules (out).